(GlcNAc)7 (Man)3 (Asn)1
KEGG glycan G00022

Properties:
  Mass: 1908.8 (Asn)
  Composition: (GlcNAc)7 (Man)3 (Asn)1

Reactions:
  UDP-N-acetyl-D-glucosamine + G00021 <=> UDP + G00022 (R05992, EC 2.4.1.201)

Pathways:
  N-Glycan biosynthesis (map00510)
  Metabolic pathways (map01100)

Modules:
  N-glycan biosynthesis, complex type (M00075)

Cross-references:
  CCSD
  GlyTouCan: G77974XY
  JCGGDB: JCGG-STR029292

References:
  Taguchi T et al. Complete assignments of 13C NMR resonances to all the carbon atoms of the trimannosido-di-N-acetylchitobiosyl structure in a pentaantennary decasaccharide glycopeptide. Carbohydr Res 275:185-91 (1995) PMID:7585720
